SynGO synapse annotation of Ptn
Organism: Rattus norvegicus
Type: Gene Ontology causal activity model
Rationale: Fig. 7 E,F show the localization of Pleiotrophin in axon terminals by electron microscopy using DAB staining in the P7 developing cortex.. Experimental description: "A novel family of heparin binding growth factors, pleiotrophin and midkine, is expressed in the developing rat cerebral cortex". Title

Annotated activities:
1. activity of Ptn [electron microscopy, immunodetection assay: PMID 7955321]
   occurs in: presynapse (part of cerebral cortex) [PMID 7955321]

Gene products: Ptn